Heroin
Rattus norvegicus, Comparative Toxicogenomics Database, MeSH D003932

Heroin results in decreased expression of mRNA:
- Bdnf, Nr4a2 (PMID 25643298)
- Grm5 (PMID 19940171)

Heroin results in increased expression of mRNA:
- Cnr1 (PMID 19940171)
- Fos (PMID 19169671)
- Pdyn (PMID 19100723)

Heroin results in increased expression of protein:
- Cnr1 (PMID 19940171)
- Fos (PMID 16137723)

Heroin results in decreased expression of protein:
- Grm5 (PMID 19940171)

Interactions in context:
- Heroin inhibits the reaction [CREB1 protein modified form binds to BDNF promoter] (PMID 25643298)
- [Heroin co-treated with Cocaine] results in increased activity of CASP3 protein (PMID 20600547)
- Heroin promotes the reaction [Cocaine results in increased activity of CASP3 protein] (PMID 20600547)
- Cannabidiol inhibits the reaction [Heroin results in increased expression of CNR1 mRNA] (PMID 19940171)
- Cannabidiol inhibits the reaction [Heroin results in increased expression of CNR1 protein] (PMID 19940171)
- Dronabinol affects the reaction [Heroin results in increased expression of FOS protein] (PMID 16137723)
- Cannabidiol inhibits the reaction [Heroin results in decreased expression of GRM5 mRNA] (PMID 19940171)
- Cannabidiol inhibits the reaction [Heroin results in decreased expression of GRM5 protein] (PMID 19940171)

Effects on cell and tissue processes:
- Heroin results in increased histone H3-K27 trimethylation, in Ventral Tegmental Area (PMID 25643298)
